Relations of Homo sapiens FXR2 in Comparative Toxicogenomics Database, through Pathway Commons
Pathway Commons computed the links between genes from records about chemicals. Many just mean that two genes share a chemical or a treatment in the cited papers.

FXR2 has its state changed by OGA.
FXR2 is affected by 2,2',4,4'-Tetrabromodiphenyl ether [PMID 31675489]; 3,3',5,5'-tetrabromobisphenol A [PMID 31675489]; Delta(9)-tetrahydrocannabinol [PMID 29691375]; FR900359 [PMID 37730182]; N(alpha)-methyl-L-tryptophan [PMID 31054353]; Vitamin E [PMID 19244175]; acetylsalicylic acid [PMID 15456535]; aristolochic acid A [PMID 33212167]; benzo[a]pyrene [PMID 32717239]; caffeine [PMID 35688186]; cobalt dichloride [PMID 19376846]; coumarin [PMID 35688186]; cyclosporin A [PMID 25562108]; enzyme inhibitor [PMID 23301498]; hexadecanoic acid [PMID 28073184]; ivermectin [PMID 32959892]; ribonucleotide; sodium arsenite [PMID 30528433]; testosterone enanthate [PMID 17440010]; urethane [PMID 28818685]; valproic acid [PMID 25064622, 25979313, 29154799].